Pathway figure: Mitochondrial morphology alterations and metabolic reprogramming
Paper: Mitochondrial Flexibility of Breast Cancers: A Growth Advantage and a Therapeutic Opportunity. Angelica Avagliano, et al. Cells. 2019 May;8(5):401. PMC6562467, F3

Caption: Mitochondrial morphology alterations and metabolic reprogramming. Mitochondrial morphology transitions (from elongated to fragmented, and vice versa) are linked to breast cancer metabolism. In fact, breast cancer cells alter mitochondrial dynamics to adjust their bioenergetics and biosynthetic needs in order to survive in harsh conditions and support tumour progression. In high-nutrient conditions, mitochondria are fragmented and dysfunctional, and energy demand is mainly supported by glycolysis. Dynamin-related protein 1 (DRP1) upregulation in breast cancer cells is associated with fission, glycolysis, and mitophagy. The reduction of mitochondrial number due to mitophagy is restored by an increase in mitochondrial biogenesis. The fission mechanism is also induced in breast cancer by the loss of the tumour suppressor gene, SH3LG2. When overexpressed, endophilin-A1 encoded by the SH3LG2 gene translocates to mitochondria, interacts with PGC-1α and Mitofusin 2 (MFN2), and triggers the mitochondrial fusion network and OXPHOS. Moreover, the mitochondrial translocation of SH3GL2 triggers the intrinsic apoptotic pathway through the induction of O2− production and cytochrome C (CYTC) release. Conversely, in low nutrient conditions, breast cancer cells maintain their mitochondria in a hyperfused state by inhibiting the mitochondrial fission protein DRP1 and favouring energy production through OXPHOS. The blue arrows indicate activated pathways, whereas red arrows depict inhibited pathways in the breast cancer cell.
